Reaction: cis-beta-D-glucosyl-2-hydroxycinnamate + H2O = cis-2-coumarate + beta-D-glucose
Mass and charge balanced.

The same reaction in each source database:
- Rhea: cis-beta-D-glucosyl-2-hydroxycinnamate + H2O = cis-2-coumarate + beta-D-glucose
- ModelSEED: H2O + beta-D-Glucosyl-2-coumarinate = beta-D-Glucose + 2-Coumarinate

Names: beta-D-Glucosyl-2-coumarinate glucohydrolase; R04998; RXN-8036.r; RXN-8036; reac_1005; rxn1305_v; rxn1305_p; beta-glucosidase
EC numbers: 3.2.1.21 (beta-glucosidase)
Source identifiers: Rhea 31223, ModelSEED rxn15505, ModelSEED rxn28389, ModelSEED rxn30940, ModelSEED rxn33567, ModelSEED rxn33569
MetaNetX MNXR166700
